L-lysine biosynthesis via AAA pathway in Thermus thermophilus (strain ATCC 27634 / DSM 579 / HB8)

Class: Amino-acid biosynthesis

Member: Alpha-aminoadipate carrier protein LysW, gene lysW (TTHA1908), UniProt Q5SH22
  Function: Carrier protein that bears the covalently bound substrates for lysine biosynthesis; the bound alpha-aminoadipate (AAA) is sequentially converted to L-lysine.

Sub-pathway: L-alpha-aminoadipate from 2-oxoglutarate
Step 4 of 5: Isocitrate/homoisocitrate dehydrogenase, gene hicd (TTHA1378), UniProt Q5SIJ1, EC 1.1.1.286
  (2R,3S)-homoisocitrate + NAD(+) => 2-oxoadipate + CO2 + NADH [RHEA:11900] PMID:21813504
  D-threo-isocitrate + NAD(+) => 2-oxoglutarate + CO2 + NADH [RHEA:23632]
  Cofactors: Mg(2+)
  Regulation: Competitively inhibited by (2S,3S)-thiahomoisocitrate in vitro.
  Function: Catalyzes the NAD(+)-dependent oxidative decarboxylation of homoisocitrate to 2-oxoadipate (alpha-ketoadipate), a reaction involved in lysine biosynthesis through the alpha-aminoadipate pathway (PubMed:21813504). In addition, has high activity with isocitrate, but is inactive with 3-isopropylmalate (By similarity).

Sub-pathway: L-lysine from L-alpha-aminoadipate (Thermus route)
Step 1 of 5: Alpha-aminoadipate--LysW ligase LysX, gene lysX (TTHA1907), UniProt Q5SH23, EC 6.3.2.43
  [amino-group carrier protein]-C-terminal-L-glutamate + L-2-aminoadipate + ATP = [amino-group carrier protein]-C-terminal-N-(1,4-dicarboxybutan-1-yl)-L-glutamine + ADP + phosphate + H(+) [RHEA:41940] PMID:19620981
  Cofactors: Mg(2+)
  Function: Catalyzes the ATP-dependent formation of a covalent bond between the amino group of alpha-aminoadipate (AAA) and the gamma-carboxyl group of the C-terminal glutamate residue in LysW.
Step 4 of 5: [LysW]-aminoadipate semialdehyde transaminase, gene lysJ (TTHA1755), UniProt Q5SHH5, EC 2.6.1.118
  [amino-group carrier protein]-C-terminal-gamma-(L-lysyl)-L-glutamate + 2-oxoglutarate = [amino-group carrier protein]-C-terminal-N-(1-carboxy-5-oxopentan-1-yl)-L-glutamine + L-glutamate [RHEA:41952]
  Cofactors: pyridoxal 5'-phosphate
  Location: Cytoplasm
  Evidence for the pathway: by sequence model
Step 5 of 5: [LysW]-lysine hydrolase, gene lysK (TTHA1757), UniProt Q5SHH3, EC 3.5.1.130
  [amino-group carrier protein]-C-terminal-gamma-(L-lysyl)-L-glutamate + H2O = [amino-group carrier protein]-C-terminal-L-glutamate + L-lysine [RHEA:48684]
  Cofactors: Zn(2+), Co(2+)
  Location: Cytoplasm
  Function: Catalyzes the release of L-lysine from [LysW]-gamma-L-lysine.
  Evidence for the pathway: by sequence model
